MNXR173106: D-Glucose-1-phosphate:riboflavin 5'-phosphotransferase

Reaction: beta-D-glucose (MNXM1364060) + FMN (MNXM1364147) = alpha-D-glucose 1-phosphate (MNXM1364214) + 3 H(+) (MNXM1) + riboflavin (MNXM270)
Mass and charge balanced.
EC numbers: 2.7.1.42 (riboflavin phosphotransferase)

The same reaction in each source database:
- ModelSEED rxn15051 (D-Glucose-1-phosphate:riboflavin 5'-phosphotransferase; D-glucose-1-phosphate:riboflavin 5'-phosphotransferase; G-1-P phosphotransferase; R00550; alpha-D-glucose-1-phosphate:riboflavin 5'-phosphotransferase; glucose-1-phosphate phosphotransferase; riboflavin phosphotransferase; riboflavine phosphotransferase): H+ + Glucose-1-phosphate + Riboflavin = FMN + beta-D-Glucose
